A biochemical reaction

Equation
2'''-N-Acetyl-6'''-deamino-6'''-hydroxyparomomycin II + H2O <=> 6'''-Deamino-6'''-hydroxyparomomycin II + Acetate

Compounds
* H2O (C00001, H2O)
* Acetate (C00033, C2H4O2)
* 2'''-N-Acetyl-6'''-deamino-6'''-hydroxyparomomycin II (C21261, C25H46N4O16)
* 6'''-Deamino-6'''-hydroxyparomomycin II (C21262, C23H44N4O15)

Substrate-product pairs
* 2'''-N-Acetyl-6'''-deamino-6'''-hydroxyparomomycin II / 6'''-Deamino-6'''-hydroxyparomomycin II (RC00166)
* Acetate / 2'''-N-Acetyl-6'''-deamino-6'''-hydroxyparomomycin II (RC00300)

Pathways
* Neomycin, kanamycin and gentamicin biosynthesis (map00524)
* Biosynthesis of secondary metabolites (map01110)

This reaction is 2'''-N-acetyl-6'''-deamino-6'''-hydroxyparomomycin-II hydrolase (acetate-forming).
KEGG reaction R11283

Enzymes
* (EC 3.5.1.-)

Orthologs
* deacetylase (livD, parD, K20583)

Comment
* deduced reaction

References
* Clausnitzer D et al. The oxidoreductases LivQ and NeoQ are responsible for the different 6'-modifications in the aminoglycosides lividomycin and neomycin. J Appl Microbiol 111:642-51 (2011) PMID:21689223
